MNXR99085: Glycoprotein 6-alpha-L-fucosyltransferase

Reaction: GDP (MNXM1103285) + N(4)-{N-acetyl-beta-D-glucosaminyl-(1->2)-alpha-D-mannosyl-(1->3)-[N-acetyl-beta-D-glucosaminyl-(1->2)-alpha-D-mannosyl-(1->6)]-beta-D-mannosyl-(1->4)-N-acetyl-beta-D-glucosaminyl-(1->4)-[alpha-L-fucosyl-(1->6)]-N-acetyl-beta-D-glucosaminyl}-L-asparagine (MNXM1103564) = GDP-L-fucose (MNXM1364175) + ((N-acetyl-D-glucosaminyl)2-(alpha-D-mannosyl)2-beta-D-mannosyl-diacetylchitobiosyl)-L-asparagine (protein) (MNXM6483)
Not balanced or not checked.
Compounds:
- GDP (MNXM1103285; chebi:58189), C10H12N5O11P2, charge -3, SMILES NC1=NC2=C(N=CN2[C@@H]2O[C@H](COP(=O)([O-])OP(=O)([O-])[O-])[C@@H](O)[C@H]2O)C(=O)N1
- N(4)-{N-acetyl-beta-D-glucosaminyl-(1->2)-alpha-D-mannosyl-(1->3)-[N-acetyl-beta-D-glucosaminyl-(1->2)-alpha-D-mannosyl-(1->6)]-beta-D-mannosyl-(1->4)-N-acetyl-beta-D-glucosaminyl-(1->4)-[alpha-L-fucosyl-(1->6)]-N-acetyl-beta-D-glucosaminyl}-L-asparagine (MNXM1103564; chebi:32984), C60H100N6O42, charge 0, SMILES CC(=O)N[C@@H]1[C@@H](O)[C@H](O[C@@H]2O[C@H](CO)[C@@H](O[C@@H]3O[C@H](CO[C@H]4O[C@H](CO)[C@@H](O)[C@H](O)[C@@H]4O[C@@H]4O[C@H](CO)[C@@H](O)[C@H](O)[C@H]4NC(C)=O)[C@@H](O)[C@H](O[C@H]4O[C@H](CO)[C@@H](O)[C@H](O)[C@@H]4O[C@@H]4O[C@H](CO)[C@@H](O)[C@H](O)[C@H]4NC(C)=O)[C@@H]3O)[C@H](O)[C@H]2NC(C)=O)[C@@H](CO[C@@H]2O[C@@H](C)[C@@H](O)[C@@H](O)[C@@H]2O)O[C@H]1NC(=O)C[C@H](N)C(=O)O
- GDP-L-fucose (MNXM1364175; chebi:17009), C16H25N5O15P2, charge 0, SMILES C[C@@H]1OC(OP(=O)(O)OP(=O)(O)OC[C@H]2O[C@@H](N3C=NC4=C3N=C(N)NC4=O)[C@H](O)[C@@H]2O)[C@@H](O)[C@H](O)[C@@H]1O
- ((N-acetyl-D-glucosaminyl)2-(alpha-D-mannosyl)2-beta-D-mannosyl-diacetylchitobiosyl)-L-asparagine (protein) (MNXM6483; biggM:n2m2masn)

The same reaction in each source database:
- BiGG F6Tg (Glycoprotein 6-alpha-L-fucosyltransferase): GDP C10H12N5O11P2 + H+ + N4-{N-Acetyl-beta-D-glucosaminyl-(1,2)-alpha-D-mannosyl-(1,3)-[N-acetyl-beta-D-glucosaminyl-(1,2)-alpha-D-mannosyl-(1,6)]-beta-D-mannosyl-(1,4)-N-acetyl-beta-D-glucosaminyl-(1,4)-[alpha-L-fucosyl-(1,6)]-N-acetyl-beta-D-glucosaminyl}asparagine = GDP-L-fucose + ((N-acetyl-D-glucosaminyl)2-(alpha-D-mannosyl)2-beta-D-mannosyl-diacetylchitobiosyl)-L-asparagine (protein)
